# glucokinase (Glucokinase, glk, UniProt P0A6V8)

Organism: Escherichia coli K-12
EC: 2.7.1.2

## Reactions catalysed
β-D-Glucose + Adenosine triphosphate => Hydrogen Ion + Adenosine diphosphate + β-D-Glucose 6-phosphate
D-Glucose + Adenosine triphosphate => Hydrogen Ion + Adenosine diphosphate + β-D-Glucose 6-phosphate

## Function
Involved in glucokinase activity. Not highly important in E.coli as glucose is transported into the cell by the PTS system already as glucose 6-phosphate.